# References for The Spiroplasma Cytoskeleton Underlying Motility (SCUM) Family (TC 9.B.460)

Sasajima, Y. and M. Miyata. (2021). Prospects for the Mechanism of Swimming. Front Microbiol 12: 706426.
Trachtenberg, S. (2004). Shaping and moving a spiroplasma. J. Mol. Microbiol. Biotechnol. 7: 78-87.